Organism: Saccharomyces cerevisiae S288C
EC: 1.4.1.14

## Function
Forms L-glutamate from L-glutamine and 2-oxoglutarate. Represents an alternative pathway to L-glutamate dehydrogenase for the biosynthesis of L-glutamate. Participates with glutamine synthetase in ammonia assimilation processes. The enzyme is specific for NADH, L-glutamine and 2-oxoglutarate.

## Reactions catalysed
L-Glutamine + Oxoglutaric acid + Hydrogen Ion + NADH => 2 L-Glutamic acid + NAD

Enzyme or complex: glutamate synthase (GLT1, UniProt Q12680)